SynGO synapse annotation of Fzd9
GO-CAM causal activity model. Organism: Rattus norvegicus.
Rationale: Fig.1: "FZD9 is located in the postsynaptic region." - "Our immunolocalization studies showed that FZD9 was distributed in a punctate pattern in the neuronal processes, as previously reported (31), and co-localized with the postsynaptic density scaffolding protein PSD-95 (Fig. 1A). This observation was supported by the Manders overlap coefficient, which represents the number of co-localized pixels expressed as a fraction of the total number of pixels in each channel. The co-localization index between PSD-95 and FZD9 was significantly higher than the co-localization between FZD9 and Piccolo, a presynaptic marker (Fig. 1B). Additionally, PSD-95 displays a higher co-localization index with FZD9 than those with FZD2, FZD3, or FZD7 and PSD-95, suggesting that this co-distribution was specific for FZD9 (Fig. 1C). The postsynaptic distribution of FZD9 was also analyzed biochemically in adult rat brains. Synaptosomal preparations were separated in the synaptophysin (SYP)-enriched (Triton X-100-soluble) fraction and the PSD-95-enriched (Triton X-100-insoluble) fraction (Fig. 1D). Consistent with the distribution observed in the cultured neurons, Western blotting showed that FZD9 was highly enriched in the PSD-95-containing fraction, whereas it was almost undetectable in the SYP-enriched fraction. Together, these data strongly suggest that FZD9 is located in the postsynaptic region of hippocampal neurons.". Experimental description: - "Rat hippocampal cultures were prepared from embryonic day ..."

Annotated activities:
1. activity of Fzd9 [PMID 27402827]
   occurs in: postsynapse (part of glutamatergic synapse (part of hippocampal formation)) [PMID 27402827]

Gene products: Fzd9